# GPN1-GPN3 complex

Organism: Homo sapiens
Source: CORUM
Cell line: HEK293 cells
Purification: fluorescent resonance energy transfer
Reference: PMID 31298811

It was proposed that the mechanism controlled by the GPN-loop GTPases needed for nuclear targeting of RNAPII involves a step where Gpn1 and Gpn3 must associate tightly, which occurs through a very large interacting surface composed of numerous residues, to most likely bring together individual and intermediate subassemblies in the process of RNAPII assembly, an essential prerequisite for RNAPII nuclear import.(PMID:31298811)

Subunits (2):
- GPN1 (GPN-loop GTPase 1): GPN-loop GTPase 1
- GPN3 (GPN-loop GTPase 3): GPN-loop GTPase 3

Functions: GTPase activity; GTP binding
